Proposed working model for genotype-specific microbiota Bacillaceae driven by kaempferol to enhance host plant growth performance and N uptake
Kaempferol drives genotype-specific microbiota Bacillaceae to enhance nitrogen acquisition in rapeseed. Youqiang Wang, et al. J Adv Res. 2026 Apr;82(NA). PMC13001055, F6

Proposed working model for genotype-specific microbiota Bacillaceae driven by kaempferol to enhance host plant growth performance and N uptake. Graphics presenting the biological processes of plant–microbe interactions in rapeseed. Compared with N-use inefficient genotype, N-use efficient genotype induces the enrichment of Bacillaceae in the plant rhizosphere via root-secreted kaempferol, whereas Bacillaceae mediated feedback regulation by stimulating kaempferol biosynthesis. Bacillus sp. 41S2, an isolate belonging to Bacillaceae, was shown to synergistically improve the growth performance and N uptake of N-use inefficient rapeseed through JA/ET signaling pathways under N-starvation conditions (Image created by BioRender.com)
